Glucans biosynthesis protein G (mdoG, b1048, UniProt P33136)

Organism: Escherichia coli K-12 MG1655
General function: response to osmotic stress
Specific function: Involved in the biosynthesis of osmoregulated periplasmic glucans (OPGs).

Gene Ontology:
Function: beta-glucan biosynthetic process; carbohydrate binding; catalytic activity; outer membrane-bounded periplasmic space; response to osmotic stress